References for The Phenazine Substance (PS) Family (TC 1.D.180)

Liu, Q., J. Yang, W. Ahmed, X. Wan, L. Wei, and G. Ji. (2022). Exploiting the antibacterial mechanism of phenazine substances from Lysobacter antibioticus 13-6 against Xanthomonas oryzae pv. oryzicola. J Microbiol 60: 496-510.